Spp1 (MGI:MGI:98389)
Organism: Mus musculus
Type: Gene Ontology causal activity model

Annotated activities:
- Spp1 has extracellular matrix binding [PMID 18757743]
- Spp1 acts causally upstream of or within cellular response to leukemia inhibitory factor [PMID 20439489]
- Spp1 acts causally upstream of or within cellular response to fluid shear stress [PMID 24841674]
- Spp1 acts causally upstream of or within positive regulation of cell-substrate adhesion [PMID 18757743]
- Spp1 acts causally upstream of or within neutrophil chemotaxis (results in movement of mature neutrophil) [PMID 21321126]
Other statements:
- Spp1 (located in apical part of cell (part of duct epithelial cell; part of dorsal pancreatic duct)) [PMID 16518820]
- Spp1 (located in apical part of cell (part of duct epithelial cell; part of ventral pancreatic duct)) [PMID 16518820]
- Spp1 (located in apical part of cell (part of pancreas; part of duct epithelial cell)) [PMID 16518820]
- Spp1 (located in cytoplasm (part of pancreas; part of epithelial cell)) [PMID 16518820]